Organism: Homo sapiens

Regulation collected from pathway and interaction resources:
- LRRC4C (Leucine-rich repeat-containing protein 4C) acts on [this gene product] [Cellinker; PMID 32589946]
- AR (Androgen receptor) regulates transcription of [this gene product] [HTRIdb; PMID 20610535]

Intercellular roles and location: adhesion, cell adhesion, intracellular, plasma membrane, transmembrane, transmembrane predicted

Target: TMEM53
Identifier: Q6P2H8
Protein name: Transmembrane protein 53